MNXR162455: reaction in the MetaNetX namespace

Reaction: FADH2 (MNXM1105762) + (2E,9Z,12Z)-octadecatrienoyl-CoA (MNXM146682) + 2 H(+) (MNXM1) = FAD (MNXM1364149) + (9Z,12Z)-octadecadienoyl-CoA (MNXM735506)
Mass and charge balanced.
Compounds:
- FADH2 (MNXM1105762; chebi:58307), C27H33N9O15P2, charge -2, SMILES CC1=CC2=C(C=C1C)N(C[C@H](O)[C@H](O)[C@H](O)COP(=O)([O-])OP(=O)([O-])OC[C@H]1O[C@@H](N3C=NC4=C3N=CN=C4N)[C@H](O)[C@@H]1O)C1=C(N2)C(=O)NC(=O)N1
- (2E,9Z,12Z)-octadecatrienoyl-CoA (MNXM146682; chebi:77558), C39H60N7O17P3S, charge -4, SMILES CCCCC/C=C\C/C=C\CCCCC/C=C/C(=O)SCCNC(=O)CCNC(=O)[C@H](O)C(C)(C)COP(=O)([O-])OP(=O)([O-])OC[C@H]1O[C@@H](N2C=NC3=C2N=CN=C3N)[C@H](O)[C@@H]1OP(=O)([O-])[O-]
- H(+) (MNXM1; mnx:PROTON), H, charge 1, SMILES [H+]
- FAD (MNXM1364149; chebi:57692), C27H33N9O15P2, charge 0, SMILES CC1=CC2=C(C=C1C)N(C[C@H](O)[C@H](O)[C@H](O)COP(=O)(O)OP(=O)(O)OC[C@H]1O[C@@H](N3C=NC4=C3N=CN=C4N)[C@H](O)[C@@H]1O)C1=NC(=O)NC(=O)C1=N2
- (9Z,12Z)-octadecadienoyl-CoA (MNXM735506; chebi:57383), C39H62N7O17P3S, charge -4, SMILES CCCCC/C=C\C/C=C\CCCCCCCC(=O)SCCNC(=O)CCNC(=O)[C@H](O)C(C)(C)COP(=O)([O-])OP(=O)([O-])OC[C@H]1O[C@@H](N2C=NC3=C2N=CN=C3N)[C@H](O)[C@@H]1OP(=O)([O-])[O-]

The same reaction in each source database:
- BiGG RE1516M: Flavin adenine dinucleotide reduced + Trans,Cis,Cis-2,9,12-Octadecatrienoyl Coenzyme A = Flavin adenine dinucleotide oxidized + Linoleic coenzyme A
- BiGG RE1516X: Flavin adenine dinucleotide reduced + Trans,Cis,Cis-2,9,12-Octadecatrienoyl Coenzyme A = Flavin adenine dinucleotide oxidized + Linoleic coenzyme A
- Rhea 40875: (9Z,12Z)-octadecadienoyl-CoA + FAD + H(+) = (2E,9Z,12Z)-octadecatrienoyl-CoA + FADH2
